MNXR186640: fatty-acid peroxygenase

Reaction: Fatty-Acids + H2O2 = H2O
Not balanced or not checked.
Compounds:
- Fatty-Acids (MNXM728578; seedM:cpd27058), CHO2*, charge 0, SMILES [*]C(=O)O[H]
- H2O2 (MNXM732620; chebi:16240), H2O2, charge 0, SMILES [H]OO[H]
- H2O (WATER; mnx:WATER), H2O, charge 0, SMILES [H]O[H]
EC numbers: 1.11.2.4 (fatty-acid peroxygenase)

The same reaction in each source database:
- ModelSEED rxn46014: H2O2 + Fatty-Acids = H2O
